A KEGG ortholog group

## Pathways
* NF-kappa B signaling pathway (map04064)

## Diseases
* Psoriasis (H01656)
* Pityriasis rubra pilaris (H01659)

Name of this ortholog: caspase recruitment domain-containing protein 14
KEGG ortholog K20913
Symbol: CARD14

## Genes in model organisms
* Homo sapiens (human): CARD14
* Mus musculus (house mouse): Card14
* Rattus norvegicus (rat): Card14
* Danio rerio (zebrafish): card14

## References
* Bertin J et al. CARD11 and CARD14 are novel caspase recruitment domain (CARD)/membrane-associated guanylate kinase (MAGUK) family members that interact with BCL10 and activate NF-kappa B. J Biol Chem 276:11877-82 (2001) doi:10.1074/jbc.M010512200
